Lipopolysaccharide export system protein lptA (lptA, PA0005)

Organism: Pseudomonas aeruginosa PAO1
Location: Periplasm
General function: Involved in lipopolysaccharide binding
Specific function: Required for the translocation of lipopolysaccharide (LPS) from the inner membrane to the outer membrane. May act as a chaperone that facilitates LPS transfer across the aquaeous environment of the periplasm. Interacts specifically with the lipid A domain of LPS

Reactions
a 1-acyl-sn-glycerol 3-phosphate + an acyl-[acyl-carrier protein] => a holo-[acyl-carrier protein] + a 1,2-diacyl-sn-glycerol 3-phosphate
PAMDB120416 => PAMDB120398
Saturated-2-Lysophosphatidates => 2-3-4-Saturated-L-Phosphatidates
a 1-acyl- sn-glycerol 3-phosphate + an acyl-[acyl-carrier protein] => a holo-[acyl-carrier protein] + a 1,2-diacyl- sn-glycerol 3-phosphate

Pathways
Lipopolysaccharide biosynthesis (PW000831)

Metabolites
4-Amino-4-deoxy-L-arabinose modified core oligosaccharide lipid A; Adenosine triphosphate; ADP; Hydrogen ion; KDO(2)-lipid IV(A); KDO2-Lipid A; Phosphate; Phosphoethanolamine KDO(2)-lipid (A); Water

Gene Ontology
Component: cell part; periplasmic space
Function: binding; lipopolysaccharide binding
Process: carbohydrate transport; establishment of localization; lipopolysaccharide transport; polysaccharide transport; transport